Organism: Drosophila melanogaster
Source: Phospho.ELM

Substrates and sites (1):
- yki (yorkie): S168 RLAIHHSRARSSPASLQQNYN; PMID 18256197

Kinase or kinase group: wts drome
